Organism: Histophilus somni (strain 2336) (Haemophilus somnus)

Member: 4-hydroxybenzoate octaprenyltransferase, gene ubiA (HSM_0025), UniProt B0UUY3, EC 2.5.1.39
  all-trans-octaprenyl diphosphate + 4-hydroxybenzoate = 4-hydroxy-3-(all-trans-octaprenyl)benzoate + diphosphate [RHEA:27782]
  Cofactors: Mg(2+)
  Location: Cell inner membrane; Multi-pass membrane protein
  Evidence for the pathway: by sequence model
Member: 3-octaprenyl-4-hydroxybenzoate carboxy-lyase, gene ubiD (HSM_0773), UniProt B0USL2, EC 4.1.1.98
  a 4-hydroxy-3-(all-trans-polyprenyl)benzoate + H(+) = a 2-(all-trans-polyprenyl)phenol + CO2 [RHEA:41680]
  Cofactors: prenylated FMN, Mn(2+)
  Location: Cell membrane; Peripheral membrane protein
  Evidence for the pathway: by sequence model
Member: Ubiquinone biosynthesis O-methyltransferase, gene ubiG (HSM_1579), UniProt B0UUV6, EC 2.1.1.222, 2.1.1.64
  a 3-demethylubiquinol + S-adenosyl-L-methionine = a ubiquinol + S-adenosyl-L-homocysteine + H(+) [RHEA:44380]
  a 3-(all-trans-polyprenyl)benzene-1,2-diol + S-adenosyl-L-methionine = a 2-methoxy-6-(all-trans-polyprenyl)phenol + S-adenosyl-L-homocysteine + H(+) [RHEA:31411]
  Function: O-methyltransferase that catalyzes the 2 O-methylation steps in the ubiquinone biosynthetic pathway.
  Evidence for the pathway: by sequence model

Pathway: ubiquinone biosynthesis (cofactor biosynthesis) in Histophilus somni (strain 2336) (Haemophilus somnus).
